# Chromocarb diethylamine
KEGG drug D07696
Also called: Chromocarb diethylazan; Campel (TN)

Properties
  Formula: C10H6O4. C4H11N
  Exact mass: 263.1158
  Mol weight: 263.29

Efficacy
  Vascular protectant

Cross-references
  CAS: 23915-80-2
  PubChem: 51091995
  LigandBox: D07696
  NIKKAJI: J369.156J
